SNG1 (SGD:S000003429)
GO-CAM causal activity model. Organism: Saccharomyces cerevisiae S288C.

Annotated activities:
- SNG1 acts in regulation of fungal-type cell wall organization [mutant phenotype: PMID 27033517]
- SNG1 has no recorded molecular function [no data found: GO_REF:0000015]
- SNG1 acts in regulation of phospholipid translocation [genetic interaction: PMID 27033517]
- SNG1 acts in nucleobase-containing compound transport [mutant phenotype: PMID 20424846]
Other statements:
- SNG1 (located in cell periphery) [high throughput direct assay: PMID 26928762]
- SNG1 (located in fungal-type vacuole) [high throughput direct assay: PMID 26928762]
- SNG1 (located in plasma membrane) [direct assay: PMID 20424846]